Kyotorphin (cpd01917) in ModelSEED biochemistry

formula C15H24N5O4, charge 1, mass 338.0; SMILES NC(=[NH2+])NCCC[C@H](NC(=O)[C@@H]([NH3+])Cc1ccc(O)cc1)C(=O)[O-]; InChIKey JXNRXNCCROJZFB-RYUDHWBXSA-O

Synonyms: L-Tyrosyl-L-arginine; L-tyrosiniumyl-L-arginine cation; L-tyrosyl-L-arginine

KEGG C02993; MetaCyc CPD-210; ChEBI 58184

Formed in:
- ATP + L-Arginine + L-Tyrosine => PPi + AMP + H+ + Kyotorphin (rxn00528, EC 6.3.2.24)
- H2O [inside] + ATP [inside] + Kyotorphin [outside] => ADP [inside] + Phosphate [inside] + H+ [inside] + Kyotorphin [inside] (rxn18651, EC 3.6.3.23)